Anti-inflammatory and antioxidant mechanisms of neuroprotection and neuronal function by ursolic acid
Antioxidant and Anti-inflammatory Mechanisms of Neuroprotection by Ursolic Acid: Addressing Brain Injury, Cerebral Ischemia, Cognition Deficit, Anxiety, and Depression. Solomon Habtemariam. Oxid Med Cell Longev. 2019;2019:8512048. PMC6541953, F2

Anti-inflammatory and antioxidant mechanisms of neuroprotection and neuronal function by ursolic acid. Glial cells play a pivotal role in oxidative stress and neuroinflammation that are prevalent in various neurodegenerative disease, traumatic brain/spinal cord injuries, and psychological disorders. By suppressing the generation of ROS, AGEs, and lipid peroxidation (LPO) products as well as increasing antioxidant defenses including through upregulation of the Nrf2 pathway, UA display neuroprotective effects in neuronal cells. The anti-inflammatory action of UA such inhibition of key inflammatory cytokines via the NF-κB signalling pathways is also inhibited by UA. By acting on multiple targets and promotion of neuronal regenerations, UA has diverse function in the CNS. Symbols indicate the following: (-) inhibition and (+) promotion.

Possible Homo sapiens genes, matched automatically to the figure's text: LPO, CAT, NQO1, MTOR
